LEU5 (SGD:S000001044)
GO-CAM causal activity model. Organism: Saccharomyces cerevisiae S288C.

Annotated activities:
- LEU5 has coenzyme A transmembrane transporter activity [PMID 11158296]
- LEU5 acts in coenzyme A transport [PMID 11158296]
Other statements:
- LEU5 (located in mitochondrial inner membrane) [PMID 11158296]
- LEU5 (located in mitochondrion) [PMID 16823961]